NADK2 (NAD kinase 2, mitochondrial)
Homo sapiens, PhosphoSitePlus regulatory sites

Protein type: EC 2.7.1.23
UniProt: Q4G0N4

Modified sites with a known effect (5):
- K76 acetylation: SRVVVVAkTTRYEFE | domain NAD_kinase | function: enzymatic activity, induced | note: K76Q and K304Q mutants reduced proline production,  K76Q and K304Q mutants and S116A showed reduced catalytic activity, phosphorylation, succinylation, or acetylation could generate a charge repulsion in the active site | PMID 35868311
- S188 phosphorylation: VNTDPERsEGHLCLP | domain NAD_kinase | function: enzymatic activity, inhibited; enzymatic activity, induced | note: K76Q and K304Q mutants reduced proline production,  K76Q and K304Q mutants and S116A showed reduced catalytic activity, phosphorylation, succinylation, or acetylation could generate a charge repulsion in the active site | PMID 26577408; 35868311
- S289 phosphorylation: ESLSSRAsYYEISVD | function: enzymatic activity, inhibited | PMID 26577408
- K304 acetylation: DGPWEKQkSSGLNLC | function: enzymatic activity, induced | note: K76Q and K304Q mutants reduced proline production,  K76Q and K304Q mutants and S116A showed reduced catalytic activity, phosphorylation, succinylation, or acetylation could generate a charge repulsion in the active site | PMID 35868311
- S376 phosphorylation: EEPKILFsIREPIAN | function: enzymatic activity, inhibited | PMID 26577408
